Target: LTBP1
Organism: Homo sapiens
Identifier: Q14766
Protein name: Latent-transforming growth factor beta-binding protein 1

Regulation collected from pathway and interaction resources:
- THBS1 (Thrombospondin-1) inhibits LTBP1 [ACSN, KEGG, Wang; PMID 21900405, 22943793, 8349738]
- Signalling regulators without a cited paper, each inhibits LTBP1: COMP, THBS2, THBS3, THBS4 [Wang]; PRSS55, SPZ1 [KEGG]
- CREB1 (Cyclic AMP-responsive element-binding protein 1) induces transcription of LTBP1 [ExTRI, NTNU.Curated, ReMap, DoRothEA confidence D; PMID 18508077]
- FOXP3 (Forkhead box protein P3) regulates transcription of LTBP1 [HTRIdb; PMID 20554955]
- STAT3 (Signal transducer and activator of transcription 3) represses transcription of LTBP1 [ReMap, TRRUST, DoRothEA confidence A; PMID 22814105]
- Binding partners, no direction known: ATN1 [HPRD, SPIKE; PMID 16713569]; FN1 [HPRD, SPIKE; PMID 8756760, 16713569]; IGFBP3 [HPRD, SPIKE; PMID 12962157, 16713569]; TGM2 [HPRD, SPIKE; PMID 9060478]

Intercellular roles and location: ecm, extracellular, intracellular, ligand regulator, receptor, secreted, transmembrane